Fenthion
Gallus gallus, Comparative Toxicogenomics Database, MeSH D005284

Interactions in context:
- Fenthion inhibits the reaction [[6-fluorotestosterone co-treated with Norgestrel] binds to and results in increased activity of AR protein] (PMID 33049310)
- Fenthion binds to and results in increased activity of ESR1 protein (PMID 33049310)
